S-adenosyl-L-methionine biosynthesis in Caldicellulosiruptor saccharolyticus (strain ATCC 43494 / DSM 8903 / Tp8T 6331)

Class: Amino-acid biosynthesis

Sub-pathway: S-adenosyl-L-methionine from L-methionine
Step 1 of 1: S-adenosylmethionine synthase, gene metK (Csac_0857), UniProt A4XHT8, EC 2.5.1.6
  L-methionine + ATP + H2O = S-adenosyl-L-methionine + phosphate + diphosphate [RHEA:21080]
  Cofactors: Mg(2+), K(+)
  Location: Cytoplasm
  Function: Catalyzes the formation of S-adenosylmethionine (AdoMet) from methionine and ATP. The overall synthetic reaction is composed of two sequential steps, AdoMet formation and the subsequent tripolyphosphate hydrolysis which occurs prior to release of AdoMet from the enzyme.
  Evidence for the pathway: by sequence model
